L-methionine biosynthesis via salvage pathway in Anopheles darlingi (Mosquito)

Class: Amino-acid biosynthesis

Sub-pathway: S-methyl-5-thio-alpha-D-ribose 1-phosphate from S-methyl-5'-thioadenosine (phosphorylase route)
Step 1 of 1: S-methyl-5'-thioadenosine phosphorylase, gene AND_22863, UniProt E3XFR6, EC 2.4.2.28
  S-methyl-5'-thioadenosine + phosphate => 5-(methylsulfanyl)-alpha-D-ribose 1-phosphate + adenine [RHEA:11852]
  Location: Cytoplasm. Nucleus
  Function: Catalyzes the phosphorolytic cleavage of S-methyl-5'-thioadenosine (MTA) to adenine and 5-methylthioribose1-phosphate. Involved in the breakdown of MTA, a major by-product of polyamine biosynthesis. Responsible for the first step in the methionine salvage pathway after MTA has been generated from S-adenosylmethionine. Has broad substrate specificity with 6-aminopurine nucleosides as preferred substrates.
  Evidence for the pathway: by sequence model
